A biochemical reaction

## Equation
Indolin-2-one + [Reduced NADPH---hemoprotein reductase] + Oxygen <=> 3-Hydroxyindolin-2-one + [Oxidized NADPH---hemoprotein reductase] + H2O

## Compounds
- H2O (C00001, H2O)
- Oxygen (C00007, O2)
- [Reduced NADPH---hemoprotein reductase] (C03024)
- [Oxidized NADPH---hemoprotein reductase] (C03161)
- 3-Hydroxyindolin-2-one (C11130, C8H7NO2)
- Indolin-2-one (C12312, C8H7NO)

## Substrate-product pairs
- 3-Hydroxyindolin-2-one / Indolin-2-one (RC02043)

## Pathways
- Benzoxazinoid biosynthesis (map00402)
- Biosynthesis of various plant secondary metabolites (map00999)
- Metabolic pathways (map01100)
- Biosynthesis of secondary metabolites (map01110)

## Modules
- Benzoxazinoid biosynthesis, indoleglycerol phosphate => DIMBOA-glucoside (M00952)

This reaction is indolin-2-one,[reduced NADPH---hemoprotein reductase]:oxygen oxidoreductase (3-hydroxylating).
KEGG reaction R07421

## Enzymes
- indolin-2-one monooxygenase (EC 1.14.14.157)

## Orthologs
- indolin-2-one monooxygenase (BX3, CYP71C2, K13224)

## Comment
- Cytochrome P450 monooxygenase (CYP71C2), bx3

## Cross-references
- RHEA: 31922
